NCS 382
organism not stated, Comparative Toxicogenomics Database, MeSH C066471

NCS 382 binds to protein:
- TSPAN17 (PMID 29031482)

Effects on cell and tissue processes:
- NCS 382 results in decreased positive regulation of response to drug (PMID 28119166)
- [NCS 382 results in decreased positive regulation of response to drug] which results in decreased susceptibility to 4-hydroxybutyric acid (PMID 28119166)
